# BCRSignalingPathway

Organism: Homo sapiens
Source: ImmPort immune gene lists

Genes (272):
IGHV3-64 IGLJ6 IGKV4-1 JUN IGLV3-16 IGLV9-49 IGHD5-12 IGHV3-73 IGLV3-25 IGKJ INPP5D IGLJ5 IGKV2D-28 AKT3 IGLJ2 IGHD6-13 RASGRP3 IGKV1-12 IGHV5-10-1 IGHV3-30 IGHV1-8 IGHV1-3 IGKV2-30 IGHV7-4-1 VAV1
BCL10 IGHD1-1 CD79B CD72 VAV3 PIK3CA IGHD5-5 PRKCB IGHV1-45 IGKV3D-15 IGKV1-16 IGKV1-6 IGKV1D-16 NFATC2 IGKV1-5 IGKV3-15 IGHD3-16 IGLV5-37 IGLV3-1 PIK3R1 IGLV3-12 IGLV10-54 IGHV3-53 IGKV6D-41 IGLV5-39
PPP3CB IGLC3 IGHD1-26 NFATC3 PLCG2 IGLV6-57 CD22 PIK3R3 PTPN6 IGKV1-37 IGLJ IGLV7-46 IGKV6-21 IGHV1-58 IGKV2-40 IGHD2-8 IGKV2-28 IGHV3-38-3 PPP3CA IGKJ2 NFATC4 IGHV1-24 IGHJ3 IGHV1-18 IGHG3
IGHD7-27 CD81 IGKV3D-11 PPP3R1 IGHD3-3 IGLJ7 LILRB3 IGKV1D-33 IGHV2-26 IGHV3-15 AKT1 IGKV1D-12 IGHV3-72 IGHJ1 PPP3R2 NFATC1 IGHV3-66 NFKB1 IGHD6-19 RELA AKT2 IGHV3-49 IGLV5-45 IGKV2D-30 IGLV@
IGLV1-36 IGHV3-33 IGKV1D-42 IGKV3D-7 FOS IGKC CR2 IGHG1 IGKV1-17 IGKV3-7 IGLJ4 IGHV1-69-2 IGHV3-16 IGHV3-74 IGKV2-24 IGHV3-23 CHP1 IGKV3-20 IGHV3-38 IGHV4-61 IGHD2-15 IGLV3-10 IGHD4-4 IGKJ5 IGHV3-30-3
KRAS IGHD1-14 IGKV3-11 IGLV4-69 IGHV4-39 IGHD4-17 IGHD1-20 IGHD3-9 IGLC6 IGHV2-70 IGHV3-69-1 IFITM1 IGLV2-23 IGLJ1 IGLV1-47 IGLV7-43 IGHV4-34 CHP2 IGHA1 GSK3B IGHD3-22 IGLV1-40 IGL IGKV1D-37 IGLV1-44
IGHV1-46 IGKV1-27 IGHD6-25 IGKV1-33 PIK3CG RAC3 IGHJ5 IGLV2-33 RAC1 IGHV2-5 IGKV2D-40 IGLV5-52 IGHV3-7 IGHV1-2 IGHV1-38-4 FCGR2B IGHV3-43 IGLV3-21 IGKV1D-39 IGHD IGHV3-30-5 IGLV3-19 PIK3CD IKBKB IGHV3-9
IGHV4-4 IGLC1 NFKBIA IGKDEL LYN IGLV2-14 IGHD5-24 IGKV1-13 IGKV1-39 IGLV2-18 IGKV5-2 IGLV5-48 IGHD4-11 IGHA2 IGHV4-30-1 CARD11 IGHD2-21 IGHV4-28 BTK NFKBIE IGHD3-10 PIK3CB IGLV3-32 IGHE IGLV3-9
IGKV2D-29 IGHV4-30-2 IGKV1D-13 IGLV11-55 IGHD4-23 PIK3R5 IGHV1-69 IGLV4-60 IGLC7 SYK IGKV1D-43 IGLV2-11 IGHM IGKV1D-17 IGLV8-61 IGHV5-51 IGKV3D-20 IGHG4 IGHV4-38-2 IGHV6-1 IGHV3-48 CD79A IGHD2-2 IGHV3-35 IGHV4-31
IGLV4-3 PIK3R2 IGHV4-30-4 IGHV3-20 NFKBIB IGKV@ IGKJ1 IGHD1-7 IGHD5-18 IGKV6D-21 IGKV1-9 BLNK IGLV1-51 IGHV4-59 IGLV1-50 IGH NFAT5 IGHV3-21 IGLC2 IGHV7-81 IKBKG HRAS VAV2 IGKV1-8 IGK
IGKV1D-8 IGLV2-8 IGHG2 IGHV3-11 IGLV3-27 NRAS IGHD6-6 CHUK IGLJ3 3536 IGHV3-13 IGKJ3 IGHJ4 IGKV2D-24 CD19 IGHJ2 IGKJ4 IGHJ6 MALT1 PPP3CC RAC2 IGLV3-22
